Organism: Deinococcus deserti (strain DSM 17065 / CIP 109153 / LMG 22923 / VCD115)

Member: Phospho-N-acetylmuramoyl-pentapeptide-transferase, gene mraY (Deide_14680), UniProt C1CW54, EC 2.7.8.13
  UDP-N-acetyl-alpha-D-muramoyl-L-alanyl-gamma-D-glutamyl-meso-2,6-diaminopimeloyl-D-alanyl-D-alanine + di-trans,octa-cis-undecaprenyl phosphate = di-trans,octa-cis-undecaprenyl diphospho-N-acetyl-alpha-D-muramoyl-L-alanyl-D-glutamyl-meso-2,6-diaminopimeloyl-D-alanyl-D-alanine + UMP [RHEA:28386]
  Cofactors: Mg(2+)
  Location: Cell membrane; Multi-pass membrane protein
  Function: Catalyzes the initial step of the lipid cycle reactions in the biosynthesis of the cell wall peptidoglycan: transfers peptidoglycan precursor phospho-MurNAc-pentapeptide from UDP-MurNAc-pentapeptide onto the lipid carrier undecaprenyl phosphate, yielding undecaprenyl-pyrophosphoryl-MurNAc-pentapeptide, known as lipid I.
  Evidence for the pathway: by sequence model
Member: UDP-N-acetylglucosamine 1-carboxyvinyltransferase, gene murA (Deide_18010), UniProt C1CX71, EC 2.5.1.7
  phosphoenolpyruvate + UDP-N-acetyl-alpha-D-glucosamine = UDP-N-acetyl-3-O-(1-carboxyvinyl)-alpha-D-glucosamine + phosphate [RHEA:18681]
  Location: Cytoplasm
  Function: Cell wall formation. Adds enolpyruvyl to UDP-N-acetylglucosamine.
  Evidence for the pathway: by sequence model
Member: UDP-N-acetylglucosamine--N-acetylmuramyl-(pentapeptide) pyrophosphoryl-undecaprenol N-acetylglucosamine transferase, gene murG (Deide_14550), UniProt C1CW40, EC 2.4.1.227
  di-trans,octa-cis-undecaprenyl diphospho-N-acetyl-alpha-D-muramoyl-L-alanyl-D-glutamyl-meso-2,6-diaminopimeloyl-D-alanyl-D-alanine + UDP-N-acetyl-alpha-D-glucosamine = di-trans,octa-cis-undecaprenyl diphospho-[N-acetyl-alpha-D-glucosaminyl-(1->4)]-N-acetyl-alpha-D-muramoyl-L-alanyl-D-glutamyl-meso-2,6-diaminopimeloyl-D-alanyl-D-alanine + UDP + H(+) [RHEA:31227]
  Location: Cell membrane; Peripheral membrane protein; Cytoplasmic side
  Function: Cell wall formation. Catalyzes the transfer of a GlcNAc subunit on undecaprenyl-pyrophosphoryl-MurNAc-pentapeptide (lipid intermediate I) to form undecaprenyl-pyrophosphoryl-MurNAc-(pentapeptide)GlcNAc (lipid intermediate II).
  Evidence for the pathway: by sequence model

Pathway: peptidoglycan biosynthesis (cell wall biogenesis) in Deinococcus deserti (strain DSM 17065 / CIP 109153 / LMG 22923 / VCD115).
